Pyridostigmine
KEGG compound C07410

## Properties
Formula: C9H13N2O2
Exact mass: 181.0977
Mol weight: 181.21

## Classification
Anatomical Therapeutic Chemical (ATC) classification > N NERVOUS SYSTEM > N07 OTHER NERVOUS SYSTEM DRUGS > N07A PARASYMPATHOMIMETICS > N07AA Anticholinesterases > N07AA02 Pyridostigmine
Drug groups > Neuropsychiatric agent > DG01595  Cholinesterase inhibitor > DG01593  Acetylcholinesterase inhibitor > DG00988  Pyridostigmine
Drug groups > Neuropsychiatric agent > DG01719  Parasympathomimetic agent > DG00988  Pyridostigmine

## Comment
ATC code: N07AA02
Drug group: DG00988

## Cross-references
CAS: 155-97-5
PubChem: 9614
NIKKAJI: J10.938J
